Reaction: cytidine(40) in tRNA precursor + S-adenosyl-L-methionine = 5-methylcytidine(40) in tRNA precursor + S-adenosyl-L-homocysteine
Not balanced or not checked.
Compounds:
- cytidine(40) in tRNA precursor (MNXM1090026; rheaG:10292)
- S-adenosyl-L-methionine (MNXM1363767; chebi:59789), C15H23N6O5S, charge 1, SMILES C[S+](CC[C@H]([NH3+])C(=O)[O-])C[C@H]1O[C@@H](N2C=NC3=C2N=CN=C3N)[C@H](O)[C@@H]1O
- 5-methylcytidine(40) in tRNA precursor (MNXM1090030; rheaG:10296)
- S-adenosyl-L-homocysteine (MNXM1102167; chebi:57856), C14H20N6O5S, charge 0, SMILES NC1=NC=NC2=C1N=CN2[C@@H]1O[C@H](CSCC[C@H]([NH3+])C(=O)[O-])[C@@H](O)[C@H]1O

The same reaction in each source database:
- Rhea: cytidine(40) in tRNA precursor + S-adenosyl-L-methionine = 5-methylcytidine(40) in tRNA precursor + S-adenosyl-L-homocysteine + H(+)

Names: multisite-specific tRNA:(cytosine-C(5))-methyltransferase
EC numbers: 2.1.1.202 (multisite-specific tRNA:(cytosine-C(5))-methyltransferase)
Source identifiers: Rhea 42944
MetaNetX MNXR168248
